Candidate Homo sapiens genes, from OCR of the figure and alias matching: CD80, CD86, CD28

Caption: Classical pathway for T cell activation. Antigen presenting cells, including dendritic cells, B cells, macrophages and others process foreign antigens to peptides and present these in major histocompatibility complexes (MHC). MHC-I present to CD8+ T cells, while MHC-II present to CD4+ T cells. The peptide/MHC complex is recognized by a unique T cell receptor (TCR), representing signal 1. In addition, other receptor/ligand interactions occur which together with the TCR/MHC interaction for the immunological synapse. One such signal is the co-stimulatory interaction between CD28 and the B7 ligands, referred to as Signal 2. In the absence of this interaction full T cell activation does not occur. T cells possess numerous accessory receptors that modify response to Signals 1 and 2, proliferation and cytokine production (Signal 3).
Paper: Inflammation, Immunity, and Hypertensive End-Organ Damage. William G. McMaster, et al. Circ Res. ;116(6):1022-1033. PMC4535695, F1
Pathway figure: Classical pathway for T cell activation
